Organism: Escherichia coli K-12 MG1655
General function: ATP binding

Gene Ontology:
Function: ATP binding

Protein: Protein mrp (mrp, b2113, UniProt P0AF08)